Target: AP3B2+AP3D1+AP3M2+AP3S2
Organism: Homo sapiens
Identifier: complex of O14617_P53677_P59780_Q13367

Regulation collected from pathway and interaction resources:
RAB32 (Ras-related protein Rab-32) activates AP3B2+AP3D1+AP3M2+AP3S2 [SIGNOR; PMID 23247405]
RAB38 (Ras-related protein Rab-38) activates AP3B2+AP3D1+AP3M2+AP3S2 [SIGNOR; PMID 23247405]

Intercellular roles and location: intracellular